Pathway: heme O biosynthesis
Organism: Brucella suis (strain ATCC 23445 / NCTC 10510)

Class: Porphyrin-containing compound metabolism

Sub-pathway: heme O from protoheme
Step 1 of 1: Protoheme IX farnesyltransferase, gene ctaB (BSUIS_A0496), UniProt B0CKF4, EC 2.5.1.141
  heme b + (2E,6E)-farnesyl diphosphate + H2O = Fe(II)-heme o + diphosphate [RHEA:28070]
  Location: Cell inner membrane; Multi-pass membrane protein
  Function: Converts heme B (protoheme IX) to heme O by substitution of the vinyl group on carbon 2 of heme B porphyrin ring with a hydroxyethyl farnesyl side group.
  Evidence for the pathway: by sequence model
